2,3,5,6-tetrafluoro-4-methylbenzyl (Z)-(1RS)-cis-3-(2-chloro-3,3,3-trifluoroprop-1-enyl)-2,2-dimethylcyclopropanecarboxylate
Aedes aegypti, Comparative Toxicogenomics Database, MeSH C489827

Interactions in context:
- PARA protein affects the susceptibility to 2,3,5,6-tetrafluoro-4-methylbenzyl (Z)-(1RS)-cis-3-(2-chloro-3,3,3-trifluoroprop-1-enyl)-2,2-dimethylcyclopropanecarboxylate (PMID 29064635)
